L-arabinose degradation via L-arabinono-1,4-lactone pathway: steps and enzymes across species

Class: Carbohydrate degradation. Curated in 2 organisms.

Members:
- L-arabinose 1-dehydrogenase (NAD(P)(+)) (EC 1.1.1.376, 1.1.1.120, 1.1.1.48), 1 protein: alpha-L-arabinopyanose + NAD(+) = L-arabinono-1,4-lactone + NADH + H(+); alpha-L-arabinopyanose + NADP(+) = L-arabinono-1,4-lactone + NADPH + H(+); D-galactose + NAD(+) = D-galactono-1,4-lactone + NADH + H(+); D-galactose + NADP(+) = D-galactono-1,5-lactone + NADPH + H(+)
- L-arabinose 1-dehydrogenase (NAD(P)(+)) (EC 1.1.1.376), 1 protein: alpha-L-arabinopyanose + NAD(+) = L-arabinono-1,4-lactone + NADH + H(+); alpha-L-arabinopyanose + NADP(+) = L-arabinono-1,4-lactone + NADPH + H(+)
